Organism: Homo sapiens
Source: CORUM
Cell line: Jurkat cells
Purification: anti bait coimmunoprecipitation
Reference: PMID 9135156

Subunits (3):
- RELA (RELA proto-oncogene, NF-kB subunit): Transcription factor p65
- NFKBIB (NFKB inhibitor beta): NF-kappa-B inhibitor beta
- REL (REL proto-oncogene, NF-kB subunit): Proto-oncogene c-Rel

Complex: IKB(beta)-RELA-cREL complex
Functions: cytoplasm; regulation of DNA-templated transcription; canonical NF-kappaB signal transduction; regulation of RNA biosynthetic process
